pyruvate kinase
Rhea reaction RHEA:30727

Enzyme classification: EC 2.7.1.40, pyruvate kinase
Equation: dATP + pyruvate = dADP + phosphoenolpyruvate + H(+)
Left side:
- dATP [dATP(4−)]: CHEBI:61404; formula C10H12N5O12P3, charge -4; SMILES Nc1ncnc2c1ncn2[C@H]1C[C@H](O)[C@@H](COP(=O)([O-])OP(=O)([O-])OP(=O)([O-])[O-])O1
- pyruvate: CHEBI:15361; formula C3H3O3, charge -1; SMILES CC(=O)C(=O)[O-]
Right side:
- dADP [dADP(3−)]: CHEBI:57667; formula C10H12N5O9P2, charge -3; SMILES Nc1ncnc2c1ncn2[C@H]1C[C@H](O)[C@@H](COP(=O)([O-])OP(=O)([O-])[O-])O1
- phosphoenolpyruvate [phosphonatoenolpyruvate]: CHEBI:58702; formula C3H2O6P, charge -3; SMILES C=C(OP(=O)([O-])[O-])C(=O)[O-]
- H(+) [hydron]: CHEBI:15378; formula H, charge 1; SMILES [H+]
Reaction SMILES (left to right): NC1=NC=NC2=C1N=CN2[C@H]1C[C@H](O)[C@@H](COP(=O)([O-])OP(=O)([O-])OP(=O)([O-])[O-])O1.CC(=O)C(=O)[O-]>>NC1=NC=NC2=C1N=CN2[C@H]1C[C@H](O)[C@@H](COP(=O)([O-])OP(=O)([O-])[O-])O1.C=C(OP(=O)([O-])[O-])C(=O)[O-].[H+]
Status: approved, chemically balanced.
Cross-references: MetaCyc RXN-14192; KEGG R01138
Specific form of: a 2'-deoxyribonucleoside 5'-triphosphate + pyruvate = a 2'-deoxyribonucleoside 5'-diphosphate + phosphoenolpyruvate + H(+) (RHEA:56964)

Literature: PMID:23324382, PMID:14389299, PMID:13618030, PMID:14907737, PMID:39009072
